EC 2.1.1.274: salicylate 1-O-methyltransferase (BRENDA) (part 3 of 3)
Reaction: S-adenosyl-L-methionine + salicylate = S-adenosyl-L-homocysteine + methyl salicylate

Protein in Nicotiana benthamiana: gene NbSAMT [Zhu 2014]
Natural substrates and products in Nicotiana benthamiana: S-adenosyl-L-methionine + salicylate -> S-adenosyl-L-homocysteine + methyl salicylate [Zhu 2014]
Cofactors in Nicotiana benthamiana: S-adenosyl-L-methionine [Zhu 2014]
Function in Nicotiana benthamiana: physiological function (both methyl salicylate and methyl jasmonate are essential for systemic resistance against Tobacco mosaic virus, possibly acting as the initiating signals for systemic resistance, irreplaceable roles of methyl salicylate and methyl jasmonate in systemic resistance response) [Zhu 2014]
Source tissue in Nicotiana benthamiana: leaf [Zhu 2014]
Variants in Nicotiana benthamiana: silencing of gene NbSAMT, quantitative real-time PCR defense-related genes expression analysis [Zhu 2014]
Cloning in Nicotiana benthamiana: gene NbSAMT, quantitative real-time PCR enzyme expression analysis [Zhu 2014]
Names used in Nicotiana benthamiana: SA methyl transferase [Zhu 2014]

Protein in Arabidopsis thaliana Col-0: BSMT1 (Q6XMI3) [Djavaheri 2019]
Natural substrates and products in Arabidopsis thaliana Col-0: S-adenosyl-L-methionine + benzoate -> methyl benzoate + S-adenosyl-L-homocysteine [Djavaheri 2019]; S-adenosyl-L-methionine + salicylate -> methyl salicylate + S-adenosyl-L-homocysteine [Djavaheri 2019]

References:
[Zhu 2014] Zhu, F.; Xi, D.H.; Yuan, S.; Xu, F.; Zhang, D.W.; Lin, H.H. Salicylic acid and jasmonic acid are essential for systemic resistance against tobacco mosaic virus in Nicotiana benthamiana (2014), Mol. Plant Microbe Interact., 27, 567-577.
[Djavaheri 2019] Djavaheri, M.; Ma, L.; Klessig, D.F.; Mithoefer, A.; Gropp, G.; Borhan, H. Mimicking the host regulation of salicylic acid a virulence strategy by the clubroot pathogen Plasmodiophora brassicae (2019), Mol. Plant Microbe Interact., 32, 296-305 .